STXBP2
Organism: Homo sapiens

Complexes listed under this subunit:
1. HT_DM_Cluster394: VASP, STXBP1, STXBP2, ENAH, EVL [Compleat; PMID 22036573]